MNXR162540: 3 hydroxyacyl Coa dehydratase 3R 3 hydroxyheptanoyl CoA

Reaction: 3 Hydroxyheptanoyl CoA = Hep 2 enoyl CoA + H2O
Not balanced or not checked.
Compounds:
- 3 Hydroxyheptanoyl CoA (MNXM1092446; biggM:R_3hhpcoa)
- Hep 2 enoyl CoA (MNXM1093195; biggM:hp2coa)
- H2O (WATER; mnx:WATER), H2O, charge 0, SMILES [H]O[H]

The same reaction in each source database:
- BiGG RECOAH9 (3 hydroxyacyl Coa dehydratase 3R 3 hydroxyheptanoyl CoA): H2O H2O + Hep 2 enoyl CoA = 3 Hydroxyheptanoyl CoA
